Organism: Homo sapiens

Ligands in cell-cell communication lists:
LEP (Leptin): listed by Baccin 2019 (via LIANA), CellCall (via LIANA), CellChatDB (via LIANA), CellChatDB v2, CellPhoneDB (via LIANA), CellPhoneDB v5, CellTalkDB, Cellinker (via LIANA), ConnectomeDB2025, HPMR (via LIANA), ICELLNET (via LIANA), ICELLNET v2, Kirouac 2010 (via LIANA), LIANA consensus, LRdb, NicheNet v1, NicheNet v2, OmniPath ligrecextra, Pavlicev 2017, Qiao 2014, Ramilowski 2015, connectomeDB2020, iTALK; LEP signalling; secreted signaling; KEGG: hsa04080; ligand-receptor; Cytokine: type 1; secreted ligand; literature supported; stimulation; PMID 9463481, 8608603, 37002197, 9207021, 9218470, 22405007, 9786864, 12226096, 33961781, 36959263, 23331499
APOD (Apolipoprotein D): listed by Baccin 2019 (via LIANA), CellTalkDB, Cellinker (via LIANA), ConnectomeDB2025, EMBRACE (via LIANA), LIANA consensus, LRdb, NicheNet v2, OmniPath ligrecextra, Ramilowski 2015, connectomeDB2020, iTALK; secreted ligand; inferred from the human pair; literature supported; PMID 11344130
ANGPTL4 (Angiopoietin-related protein 4): listed by ConnectomeDB2025; inferred from the human pair; PMID 38147550
INSL3 (Insulin-like 3): listed by NicheNet v1; predicted
KIR2DL5A (Killer cell immunoglobulin-like receptor 2DL5A): listed by NicheNet v2
L-Cysteine: listed by MetaLinksDB; metabolite binding; score 825
PTPRC (Receptor-type tyrosine-protein phosphatase C): listed by NicheNet v1; predicted
Polyethylene glycol: listed by MetaLinksDB; metabolite binding; score 836
Sodium: listed by MetaLinksDB; metabolite binding; score 832
leptin (LEP): listed by Kirouac 2010

Receptor: LEPR
Protein name: Leptin receptor